Fusobacterium affects chemotherapy drugs
Intestinal Flora in Chemotherapy Resistance of Biliary Pancreatic Cancer. Liuhui Bai, et al. Biology (Basel). 2023 Aug;12(8). PMC10452461, F2

Fusobacterium affects chemotherapy drugs. Through Toll-like receptor 4 (TLR4) and myeloid differentiation factor 88 (Myd88) of the TLR signaling pathway, Fusobacterium nucleatum induces the selective loss of two autophagy-related microRNAs (microRNA-18a [miR-18a] and microRNA-4802 [miR-4802MYD88]), which activate autophagy, thereby reducing the antitumor activity of oxaliplatin and 5-fluorouracil. Fn.: Fusobacterium nucleatum; LPS: lipopolysaccharide; miR-18a*: ‘*’ represents the by-product with a relatively low content; L-OHP: Oxaliplatin. By Figdraw, www.figdraw.com (accessed on 5 March 2023)

Automatic matches of the figure's words to Homo sapiens gene names (unchecked): TLR4, MYD88, MIR4802
